Reaction: NAD+ + Xylitol <-> NADH + H+ + D-Xylulose (SABIO-RK)

Bos taurus: L-iditol 2-dehydrogenase (EC 1.1.1.14).
  - Xylitol + NAD+ => NADH + D-Xylulose + H+; pH 8.6, 25 °C; Km(Xylitol) 0.0094 M, concentration(NAD+) 0.00089 M, concentration(NaCl) 0.6 M, concentration(Xylitol) 0 to 0.05 M
Bos taurus: L-iditol 2-dehydrogenase (EC 1.1.1.14), SORD (Q58D31). Source: A comparison of selected physical properties of hepatic sorbitol dehydrogenases [L-iditol: NAD oxidoreductases] from four mammalian species (PMID 318236).
  - NAD+ + Xylitol => D-Xylulose + H+ + NADH; tissue liver; pH 8.6, 25 °C; concentration(Xylitol) 0 to 0.05 M, concentration(NAD+) 0.00089 M, Km(Xylitol) 0.0098 M
  - Xylitol + NAD+ => H+ + D-Xylulose + NADH; tissue liver; activated by NaCl; pH 8.6, 25 °C; concentration(NaCl) 0.3 M, concentration(Xylitol) 0 to 0.05 M, concentration(NAD+) 0.00089 M, Km(Xylitol) 0.006 M
Bos taurus: L-iditol 2-dehydrogenase (EC 1.1.1.14), SORD (Q58D31). Source: Sorbitol dehydrogenase from bovine lens: purification and properties (PMID 9143345).
  - NAD+ + Xylitol => D-Xylulose + H+ + NADH; tissue lens; rate law Michaelis-Menten; pH 8, 37 °C; Km(Xylitol) 0.0032 ± 0.0002 M, concentration(NAD+) 0.00024 M, kcat 26 ± 0.4 s^-1, kcat/Km(Xylitol) 8100 M^-1 s^-1
Candida sp. (strain HA167): D-xylulose reductase (EC 1.1.1.9), O74230. Source: Characterization of recombinant xylitol dehydrogenase from Galactocandida mastotermitis expressed in Escherichia coli (PMID 12604239).
  - NAD+ + Xylitol => H+ + NADH + D-Xylulose; rate law Sequential ordered Bi Bi; recombinant; pH 7.5, 25 °C; Kd(NAD+) 0.00078 ± 0.000194 M, concentration(Xylitol) 0 to 0.2 M, concentration(NAD+) 0.0001 to 0.002 M, Keq 5e-10 M, Km(Xylitol) 0.012 ± 0.002 M, Km(NAD+) 0.00014 ± 2e-05 M, kcat 170 ± 8 s^-1
  - NAD+ + Xylitol => D-Xylulose + H+ + NADH; rate law Sequential ordered Bi Bi; recombinant; pH 7.5, 25 °C; concentration(NAD+) 0.0001 to 0.002 M, Km(NAD+) 0.00032 ± 3.2e-05 M, Km(Xylitol) 0.039 ± 0.004 M, Keq 5.1e-11 M, Kd(NAD+) 0.00041 ± 0.0001 M, kcat 143 ± 4 s^-1, concentration(Xylitol) 0 to 0.2 M
  - NADH + H+ + D-Xylulose => Xylitol + NAD+; rate law Sequential ordered Bi Bi; recombinant; pH 7.5, 25 °C; Km(NADH) 8.6e-05 ± 8e-06 M, Kd(NADH) 2.7e-05 ± 6e-06 M, Km(D-Xylulose) 0.01 ± 0.001 M, concentration(D-Xylulose) 0 to 0.2 M, kcat 1500 ± 200 s^-1, concentration(NADH) 2e-05 to 0.0002 M
  - NADH + H+ + D-Xylulose => Xylitol + NAD+; rate law Sequential ordered Bi Bi; recombinant; pH 7.5, 25 °C; Km(NADH) 7.3e-05 ± 2.4e-05 M, kcat 1800 ± 350 s^-1, concentration(D-Xylulose) 0 to 0.2 M, Kd(NADH) 0.00019 ± 0.00011 M, Km(D-Xylulose) 0.008 ± 0.004 M, concentration(NADH) 2e-05 to 0.0002 M
Ovis aries: L-iditol 2-dehydrogenase (EC 1.1.1.14).
  - NAD+ + Xylitol => H+ + D-Xylulose + NADH; pH 8.6, 25 °C; concentration(Xylitol) 0 to 0.05 M, concentration(NAD+) 0.00089 M, Km(Xylitol) 0.0049 M
Ovis aries: L-iditol 2-dehydrogenase (EC 1.1.1.14), SORD (P07846). Source: Polyol dehydrogenases. 4. Crystallization of the L-iditol dehydrogenase of sheep liver (PMID 13914358).
  - NAD+ + Xylitol => D-Xylulose + NADH + H+; tissue liver; rate law Michaelis-Menten; pH 9.6, 20 °C; Km(Xylitol) 0.00018 M, concentration(Xylitol) 0 to 0.01 M, Vmax 0.0002183 katal g^-1, concentration(NAD+) 0.0005 M
Ovis aries: L-iditol 2-dehydrogenase (EC 1.1.1.14), SORD (P07846). Source: A comparison of selected physical properties of hepatic sorbitol dehydrogenases [L-iditol: NAD oxidoreductases] from four mammalian species (PMID 318236).
  - NAD+ + Xylitol => NADH + D-Xylulose + H+; tissue liver; activated by NaCl; pH 8.6, 25 °C; concentration(NaCl) 0.3 M, concentration(Xylitol) 0 to 0.05 M, concentration(NAD+) 0.00089 M, Km(Xylitol) 0.0055 M
  - Xylitol + NAD+ => D-Xylulose + NADH + H+; tissue liver; activated by NaCl; pH 8.6, 25 °C; concentration(NaCl) 0.6 M, concentration(Xylitol) 0 to 0.05 M, concentration(NAD+) 0.00089 M, Km(Xylitol) 0.0036 M
  - Xylitol + NAD+ => H+ + D-Xylulose + NADH; tissue liver; pH 8.6, 25 °C; concentration(Xylitol) 0 to 0.05 M, concentration(NAD+) 0.00089 M, Km(Xylitol) 0.0069 M
Ovis aries: L-iditol 2-dehydrogenase (EC 1.1.1.14), SORD (P07846). Source: Substrate specificity of sheep liver sorbitol dehydrogenase (PMID 9461546).
  - Xylitol + NAD+ => H+ + D-Xylulose + NADH; tissue liver
Rattus norvegicus: L-iditol 2-dehydrogenase (EC 1.1.1.14), Sord (P27867). Source: A comparison of selected physical properties of hepatic sorbitol dehydrogenases [L-iditol: NAD oxidoreductases] from four mammalian species (PMID 318236).
  - NAD+ + Xylitol => H+ + D-Xylulose + NADH; tissue liver; pH 8.6, 25 °C; concentration(NAD+) 0.00089 M, concentration(Xylitol) 0 to 0.05 M, Km(Xylitol) 0.0005 ± 0.0001 M
  - Xylitol + NAD+ => D-Xylulose + H+ + NADH; tissue liver; activated by NaCl; pH 8.6, 25 °C; concentration(NaCl) 0.3 M, Km(Xylitol) 0.0008 ± 0.0005 M, concentration(NAD+) 0.00089 M, concentration(Xylitol) 0 to 0.05 M
  - Xylitol + NAD+ => H+ + D-Xylulose + NADH; tissue liver; activated by NaCl; pH 8.6, 25 °C; concentration(NaCl) 0.6 M, concentration(NAD+) 0.00089 M, Km(Xylitol) 0.0004 ± 0.0002 M, concentration(Xylitol) 0 to 0.05 M
  - Xylitol + NAD+ => H+ + NADH + D-Xylulose; tissue liver; pH 8.6, 25 °C; concentration(NAD+) 0.00089 M, concentration(Xylitol) 0 to 0.05 M, Km(Xylitol) 0.0009 ± 0.0007 M
Saccharomyces cerevisiae: D-xylulose reductase (EC 1.1.1.9), XYL2 (Q07993). Source: Evidence that the gene YLR070c of Saccharomyces cerevisiae encodes a xylitol dehydrogenase (PMID 10486580).
  - NADH + D-Xylulose + H+ => NAD+ + Xylitol; pH 7, 30 °C; concentration(NADH) 0 to 0.000325 M, Km(NADH) 5.5e-05 ± 1.5e-05 M, concentration(D-Xylulose) 0.01 M
  - NADH + D-Xylulose + H+ => NAD+ + Xylitol; pH 7, 30 °C; concentration(NADH) 0.0002 M, concentration(D-Xylulose) 0 to 0.008 M, Km(D-Xylulose) 0.0011 ± 0.0004 M
  - NAD+ + Xylitol => NADH + H+ + D-Xylulose; pH 9, 30 °C; concentration(NAD+) 0 to 0.002 M, concentration(Xylitol) 0.1 M, Km(NAD+) 0.00024 ± 4e-05 M
  - NAD+ + Xylitol => NADH + H+ + D-Xylulose; pH 9, 30 °C; concentration(NAD+) 0.004 M, concentration(Xylitol) 0 to 0.2 M, Km(Xylitol) 0.025 ± 0.003 M